MNXR131393: reaction in the MetaNetX namespace

Reaction: Guanosine-5'-thiophosphate (MNXM164824) + L-tryptophanamide (MNXM4646) = [2-(3-Indolyl)-1(S)-carbamoylethyl]-(S)-thiophosphoramidic acid 5'-guanosyl ester (MNXM166730) + H2O (WATER)
Not balanced or not checked.
EC numbers: 3

The same reaction in each source database:
- SABIO-RK 12588: H2O + [2-(3-Indolyl)-1(S)-carbamoylethyl]-(S)-thiophosphoramidic acid 5'-guanosyl ester = L-Tryptophanamide + Guanosine-5'-thiophosphate
